Organism: Xanthomonas euvesicatoria pv. vesicatoria (strain 85-10) (Xanthomonas campestris pv. vesicatoria)

Member: Phosphatidylglycerol--prolipoprotein diacylglyceryl transferase, gene lgt (XCV0894), UniProt Q3BX88, EC 2.5.1.145
  L-cysteinyl-[prolipoprotein] + a 1,2-diacyl-sn-glycero-3-phospho-(1'-sn-glycerol) = an S-1,2-diacyl-sn-glyceryl-L-cysteinyl-[prolipoprotein] + sn-glycerol 1-phosphate + H(+) [RHEA:56712]
  Location: Cell inner membrane; Multi-pass membrane protein
  Function: Catalyzes the transfer of the diacylglyceryl group from phosphatidylglycerol to the sulfhydryl group of the N-terminal cysteine of a prolipoprotein, the first step in the formation of mature lipoproteins.
  Evidence for the pathway: by sequence model

Pathway: lipoprotein biosynthesis (diacylglyceryl transfer) (protein modification) in Xanthomonas euvesicatoria pv. vesicatoria (strain 85-10) (Xanthomonas campestris pv. vesicatoria).
